Kinetic measurements of one enzymatic reaction
Homo sapiens: kynurenine---oxoglutarate transaminase (EC 2.6.1.7), AADAT (Q8N5Z0). Source: Substrate specificity and structure of human aminoadipate aminotransferase/kynurenine aminotransferase II (PMID 18620547).
  forward direction; cofactor Pyridoxal phosphate; rate law Michaelis-Menten; recombinant; pH 7.4, 37 °C; kcat/Km(Pyruvate) 38.33 M^-1 s^-1, Km(Pyruvate) 0.0097 ± 0.0056 M, kcat 0.3633 ± 0.1067 s^-1, concentration(Pyridoxal phosphate) 4e-05 M, concentration(L-Kynurenine) 0.01 M, concentration(unknown compound) 0.04 mg/ml, concentration(Pyruvate) 0.00047 to 0.06 M
Rattus norvegicus: kynurenine---oxoglutarate transaminase (EC 2.6.1.7), Kyat1 (Q08415). Source: Measurement of rat brain kynurenine aminotransferase at physiological kynurenine concentrations (PMID 2072101).
  forward direction; tissue brain; rate law Michaelis-Menten; pH 8, 37 °C; Km(L-Kynurenine) 0.00091 M, concentration(Pyruvate) 0.001 M, concentration(L-Kynurenine) 0.0001 to 0.001 M
  forward direction; tissue brain; rate law Michaelis-Menten; pH 8, 37 °C; Km(Pyruvate) 0.00016 M, concentration(L-Kynurenine) 2e-06 M, concentration(Pyruvate) 0.0001 to 0.001 M
  forward direction; tissue brain; inhibited by 2-Aminooxyacetic acid; rate law Inhibition; pH 8, 37 °C; concentration(L-Kynurenine) 2e-06 M, concentration(2-Aminooxyacetic acid) 0 to 0.0005 M, Ki(2-Aminooxyacetic acid) 5e-06 M, concentration(Pyruvate) 0.001 M
Rattus norvegicus: kynurenine---oxoglutarate transaminase (EC 2.6.1.7), Kyat1 (Q08415). Source: Identification of a mitochondrial form of kynurenine aminotransferase/glutamine transaminase K from rat brain (PMID 7796908).
  forward direction; tissue brain; cofactor Pyridoxal phosphate

Reaction: Pyruvate + L-Kynurenine <-> L-Alanine + Kynurenate (SABIO-RK)